# receptor expression-enhancing protein 1/2/3/4
KEGG ortholog K17338
Symbol: REEP1_2_3_4

Diseases:
* Hereditary spastic paraplegia (H00266)
* Distal hereditary motor neuropathies (H00856)

Functional classification:
* KEGG Orthology (KO) > Not Included in Pathway or Brite > Unclassified: signaling and cellular processes > Structural proteins

Genes in model organisms:
* Homo sapiens (human): REEP3, REEP2, REEP1, REEP4
* Mus musculus (house mouse): Reep2, Reep3, Reep1, Reep4
* Caenorhabditis elegans (nematode): T19C3.4
* Arabidopsis thaliana (thale cress): HVA22J
* Rattus norvegicus (rat): Reep3, Reep4, Reep1, Reep2
* Danio rerio (zebrafish): reep3b, reep2, reep3a, reep1

Cross-references:
* TC: 8.A.108.1

References:
* Behrens M et al. Members of RTP and REEP gene families influence functional bitter taste receptor expression. J Biol Chem 281:20650-9 (2006) doi:10.1074/jbc.M513637200
* Schlaitz AL et al. REEP3/4 ensure endoplasmic reticulum clearance from metaphase chromatin and proper nuclear envelope architecture. Dev Cell 26:315-23 (2013) doi:10.1016/j.devcel.2013.06.016
